Data on one enzyme class from the literature (BRENDA)
Reaction: dTDP-beta-L-rhamnose + 8-demethyltetracenomycin C = dTDP + 8-demethyl-8-alpha-L-rhamnosyltetracenomycin C
Natural substrates and products in Streptomyces olivaceus: dTDP-beta-L-rhamnose + 8-demethyltetracenomycin C -> dTDP + 8-demethyl-8-alpha-L-rhamnosyltetracenomycin C (the enzyme is involved in biosynthesis of the antitumor polyketide elloramycin) [Blanco 2001]; dTDP-beta-L-rhamnose + 8-demethyltetracenomycin C -> dTDP + 8-demethyl-8-alpha-L-rhamnosyltetracenomycin C [Tirkkonen 2023]
Substrates and products in Streptomyces olivaceus: dTDP-beta-L-rhamnose + 8-demethyltetracenomycin C -> dTDP + 8-demethyl-8-alpha-L-rhamnosyltetracenomycin C (dTDP-beta-L-rhamnose i.e. dTDP-6-deoxy-beta-L-mannose) [Blanco 2001]; when the elloramycin gene cluster is transformed into the mithramycin producer, Streptomyces argillaceus, four compounds are produced by the recombinant strain: the elloramycin aglycon 8-demethyl-tetracenomycin C and three glycosylated derivatives. Two of them contained a D-olivose or a D-mycarose moiety attached to the aglycon, 8-demethyl-8-beta-D-olivosyl-tetracenomycin C and 8-demethyl-8-beta-D-mycarosyl-tetracenomycin C. The third one contains a diolivosyl disaccharide attached to the aglycon, 8-demethyl-8-beta-D-diolivosyl-3'-1''-D-L-tetracenomycin C. The enzyme transfesr individually D-olivose and D-mycarose or a diolivosyl disaccharide to the aglycon 8-demethyl-tetracenomycin C [Blanco 2001]; NDP-D-olivose + 8-demethyltetracenomycin C -> NDP + 8-demethyl-8-alpha-D-olivosyltetracenomycin C [Ramos 2009]; NDP-L-boivinose + 8-demethyltetracenomycin C -> NDP + 8-demethyl-8-alpha-D-boivinosyltetracenomycin C [Ramos 2009]; NDP-L-digitoxose + 8-demethyltetracenomycin C -> NDP + 8-demethyl-8-alpha-L-digitoxosyltetracenomycin C [Ramos 2009]; NDP-L-olivose + 8-demethyltetracenomycin C -> NDP + 8-demethyl-8-alpha-L-olivosylyltetracenomycin C [Ramos 2009]; NDP-L-rhamnose + 8-demethyltetracenomycin C -> NDP + 8-demethyl-8-alpha-L-rhamnosyltetracenomycin C [Ramos 2009]; dTDP-beta-L-rhamnose + 8-demethyltetracenomycin C -> dTDP + 8-demethyl-8-alpha-L-rhamnosyltetracenomycin C [Nybo 2012]; NDP-4-dehydro-L-olivose + 8-demethyltetracenomycin C -> NDP + 8-demethyl-8-alpha-(4-dehydro-L-olivosyl)tetracenomycin C [Nybo 2012]; NDP-D-amicetose + 8-demethyltetracenomycin C -> NDP + 8-demethyl-8-alpha-D-amicetyltetracenomycin C [Perez 2005]; NDP-L-amicetose + 8-demethyltetracenomycin C -> NDP + 8-demethyl-8-alpha-L-amicetyltetracenomycin C [Perez 2005]; NDP-D-glucose + 8-demethyltetracenomycin C -> NDP + 8-demethyl-8-alpha-D-glucosyltetracenomycin C [Fischer 2002]; NDP-L-digitose + 8-demethyltetracenomycin C -> NDP + 8-demethyl-8-alpha-L-digitoxosyltetracenomycin C [Fischer 2002]
Function in Streptomyces olivaceus: metabolism (the enzyme is involved in biosynthesis of the antitumor polyketide elloramycin) [Blanco 2001]
Variants in Streptomyces olivaceus: L309A (mutation in residue of the alpha/beta/alpha motif, results in 4fold increase in efficiency of L-olivose transfer to 8-demethyltetracenomycin C) [Ramos 2009]; L309H (mutation in residue of the alpha/beta/alpha motif, results in decreases in the efficiency of deoxysugar transfer to 8-demethyltetracenomycin C) [Ramos 2009]; L309I (mutation in residue of the alpha/beta/alpha motif, results in 2fold increase in efficiency of L-rhamnose transfer to 8-demethyltetracenomycin C) [Ramos 2009]; L309M (mutation in residue of the alpha/beta/alpha motif, results in decreases in the efficiency of deoxysugar transfer to 8-demethyltetracenomycin C) [Ramos 2009]; L309Q (mutation in residue of the alpha/beta/alpha motif, results in decreases in the efficiency of deoxysugar transfer to 8-demethyltetracenomycin C) [Ramos 2009]; L309V (mutation in residue of the alpha/beta/alpha motif, results in 6fold increase in efficiency of L-olivose transfer to 8-demethyltetracenomycin C) [Ramos 2009]; L309Y (mutation in residue of the alpha/beta/alpha motif, results in 2fold increase in efficiency of L-olivose transfer to 8-demethyltetracenomycin C) [Ramos 2009]; N312Q (mutation in residue of the alpha/beta/alpha motif, results in 2fold increase in efficiency of L-olivose transfer to 8-demethyltetracenomycin C) [Ramos 2009]; N312S (mutation in residue of the alpha/beta/alpha motif, results in 2fold increase in efficiency of L-olivose transfer to 8-demethyltetracenomycin C) [Ramos 2009]; N312T (mutation in residue of the alpha/beta/alpha motif, results in 3fold increase in efficiency of L-olivose transfer to 8-demethyltetracenomycin C) [Ramos 2009]
Cloning in Streptomyces olivaceus: expression in Streptomyces lividans [Blanco 2001]; expression in Streptomyces lividans TK 24 [Nybo 2012]; the BioBricks cloning system in Streptomyces coelicolor M1146::cos16F4iE is an excellent approach for the prototyping of sugar nucleotide pathways in vivo and is a launching pad for deeper understanding of structure-activity relationships. The BioBricks expression platform is used to engineer biosynthesis for D-configured TDP-deoxysugars, including 8-O-D-glucosyl-tetracenomycin C, 8-O-D-olivosyl-tetracenomycin C, 8-O-D-mycarosyl-tetracenomycin C, and 8-O-D-digitoxosyl-tetracenomycin [Tirkkonen 2023]
Application in Streptomyces olivaceus: synthesis (expression of NDP-glucose-synthase OleS, NDP-glucose-4, 6-dehydratase OleE, 2, 3-dehydratase OleV, 3, 5-epimerase OleL and 3-ketoreductase OleW in combination with elloramycin glycosyltransferase ElmGt in Streptomyces lividans results in accumulation of 8-demthyltetracenomycin C plus 8-demethyl-8-(4-dehydro)-alpha-L-olivosyl-tetracenomycin and 8-demethyl-8-alpha-L-olivosyl-tetracenomycin) [Nybo 2012]; medicine (generation of L- and D-stereoisomers of amicetose by combining sugar biosynthesis genes from four different antibiotic gene clusters and transfer of both sugars to the elloramycin aglycone by the sugar flexible ElmGT glycosyltransferase to yield antitumor tetracenomycins) [Perez 2005]; synthesis (generation of L- and D-stereoisomers of amicetose by combining sugar biosynthesis genes from four different antibiotic gene clusters and transfer of both sugars to the elloramycin aglycone by the sugar flexible ElmGT glycosyltransferase to yield antitumor tetracenomycins) [Perez 2005]
Natural substrates and products in Streptomyces olivaceus Tü2353: dTDP-beta-L-rhamnose + 8-demethyltetracenomycin C -> dTDP + 8-demethyl-8-alpha-L-rhamnosyltetracenomycin C (the enzyme is involved in biosynthesis of the antitumor polyketide elloramycin) [Blanco 2001]; dTDP-beta-L-rhamnose + 8-demethyltetracenomycin C -> dTDP + 8-demethyl-8-alpha-L-rhamnosyltetracenomycin C [Tirkkonen 2023]
Substrates and products in Streptomyces olivaceus Tü2353: dTDP-beta-L-rhamnose + 8-demethyltetracenomycin C -> dTDP + 8-demethyl-8-alpha-L-rhamnosyltetracenomycin C (dTDP-beta-L-rhamnose i.e. dTDP-6-deoxy-beta-L-mannose) [Blanco 2001]; when the elloramycin gene cluster is transformed into the mithramycin producer, Streptomyces argillaceus, four compounds are produced by the recombinant strain: the elloramycin aglycon 8-demethyl-tetracenomycin C and three glycosylated derivatives. Two of them contained a D-olivose or a D-mycarose moiety attached to the aglycon, 8-demethyl-8-beta-D-olivosyl-tetracenomycin C and 8-demethyl-8-beta-D-mycarosyl-tetracenomycin C. The third one contains a diolivosyl disaccharide attached to the aglycon, 8-demethyl-8-beta-D-diolivosyl-3'-1''-D-L-tetracenomycin C. The enzyme transfesr individually D-olivose and D-mycarose or a diolivosyl disaccharide to the aglycon 8-demethyl-tetracenomycin C [Blanco 2001]; NDP-D-olivose + 8-demethyltetracenomycin C -> NDP + 8-demethyl-8-alpha-D-olivosyltetracenomycin C [Ramos 2009]; NDP-L-boivinose + 8-demethyltetracenomycin C -> NDP + 8-demethyl-8-alpha-D-boivinosyltetracenomycin C [Ramos 2009]; NDP-L-digitoxose + 8-demethyltetracenomycin C -> NDP + 8-demethyl-8-alpha-L-digitoxosyltetracenomycin C [Ramos 2009]; NDP-L-olivose + 8-demethyltetracenomycin C -> NDP + 8-demethyl-8-alpha-L-olivosylyltetracenomycin C [Ramos 2009]; NDP-L-rhamnose + 8-demethyltetracenomycin C -> NDP + 8-demethyl-8-alpha-L-rhamnosyltetracenomycin C [Ramos 2009]; dTDP-beta-L-rhamnose + 8-demethyltetracenomycin C -> dTDP + 8-demethyl-8-alpha-L-rhamnosyltetracenomycin C [Nybo 2012]; NDP-4-dehydro-L-olivose + 8-demethyltetracenomycin C -> NDP + 8-demethyl-8-alpha-(4-dehydro-L-olivosyl)tetracenomycin C [Nybo 2012]; NDP-D-amicetose + 8-demethyltetracenomycin C -> NDP + 8-demethyl-8-alpha-D-amicetyltetracenomycin C [Perez 2005]; NDP-L-amicetose + 8-demethyltetracenomycin C -> NDP + 8-demethyl-8-alpha-L-amicetyltetracenomycin C [Perez 2005]; NDP-D-glucose + 8-demethyltetracenomycin C -> NDP + 8-demethyl-8-alpha-D-glucosyltetracenomycin C [Fischer 2002]; NDP-L-digitose + 8-demethyltetracenomycin C -> NDP + 8-demethyl-8-alpha-L-digitoxosyltetracenomycin C [Fischer 2002]

Enzyme: EC 2.4.1.331: 8-demethyltetracenomycin C L-rhamnosyltransferase.
Class: Transferases > Glycosyltransferases > Hexosyltransferases
Synonyms: elloramycin glycosyltransferase, ElmGT
BRENDA pathways: elloramycin biosynthesis
MetaCyc pathways: elloramycin biosynthesis
Protein in Streptomyces olivaceus: elmGT (Q9F2F9) [Blanco 2001, Ramos 2009, Nybo 2012, Perez 2005, Fischer 2002, Tirkkonen 2023]
Names used in Streptomyces olivaceus: ElmGT [Blanco 2001, Nybo 2012]; elloramycin glycosyltransferase [Nybo 2012]
Protein in Streptomyces olivaceus Tü2353: elmGT (Q9F2F9) [Blanco 2001, Ramos 2009, Nybo 2012, Perez 2005, Fischer 2002, Tirkkonen 2023]

References:
[Blanco 2001] Blanco, G.; Patallo, E.P.; Brana, A.F.; Trefzer, A.; Bechthold, A.; Rohr, J.; Mendez, C.; Salas, J.A. Identification of a sugar flexible glycosyltransferase from Streptomyces olivaceus, the producer of the antitumor polyketide elloramycin (2001), Chem. Biol., 8, 253-263.
[Ramos 2009] Ramos, A.; Olano, C.; Brana, A.F.; Mendez, C.; Salas, J.A. Modulation of deoxysugar transfer by the elloramycin glycosyltransferase ElmGT through site-directed mutagenesis (2009), J. Bacteriol., 191, 2871-2875.
[Nybo 2012] Nybo, S.E.; Shabaan, K.A.; Kharel, M.K.; Sutardjo, H.; Salas, J.A.; Mendez, C.; Rohr, J. Ketoolivosyl-tetracenomycin C: a new ketosugar bearing tetracenomycin reveals new insight into the substrate flexibility of glycosyltransferase ElmGT (2012), Bioorg. Med. Chem. Lett., 22, 2247-2250.
[Perez 2005] Perez, M.; Lombo, F.; Zhu, L.; Gibson, M.; Brana, A.F.; Rohr, J.; Salas, J.A.; Mendez, C. Combining sugar biosynthesis genes for the generation of L- and D-amicetose and formation of two novel antitumor tetracenomycins (2005), Chem. Commun. (Camb. ), 2005, 1604-1606.
[Fischer 2002] Fischer, C.; Rodriguez, L.; Patallo, E.P.; Lipata, F.; Brana, A.F.; Mendez, C.; Salas, J.A.; Rohr, J. Digitoxosyltetracenomycin C and glucosyltetracenomycin C, two novel elloramycin analogues obtained by exploring the sugar donor substrate specificity of glycosyltransferase ElmGT (2002), J. Nat. Prod., 65, 1685-1689.
[Tirkkonen 2023] Tirkkonen, H.; Brown, K.V.; Niemczura, M.; Faudemer, Z.; Brown, C.; Ponomareva, L.V.; Helmy, Y.A.; Thorson, J.S.; Nybo, S.E.; Metsae-Ketelae, M.; Shaaban, K.A. Engineering BioBricks for deoxysugar biosynthesis and generation of new tetracenomycins (2023), ACS omega, 8, 21237-21253.